Reaction: H+ + NADPH + 5alpha-Androstane-3beta-ol-17-one <-> NADP+ + 3beta-Androstanediol (SABIO-RK)
MetaNetX Reaction: MNXR172783

Arabidopsis thaliana: With NAD(+) or NADP(+) as acceptor (EC 1.1.1), AKR4C8 (O80944). Source: Characterization of two novel aldo-keto reductases from Arabidopsis: expression patterns, broad substrate specificity, and an open active-site structure suggest a role in toxicant metabolism following stress (PMID 19616008).
  H+ + 5alpha-Androstane-3beta-ol-17-one + NADPH => NADP+ + 3beta-Androstanediol; rate law Michaelis-Menten; recombinant; pH 7, 25 °C; kcat/Km(5alpha-Androstane-3beta-ol-17-one) 5583 M^-1 s^-1, Km(5alpha-Androstane-3beta-ol-17-one) 5.5e-05 ± 1.2e-05 M, concentration(NADPH) 0.00015 M, kcat 0.3167 ± 0.03333 s^-1
Arabidopsis thaliana: With NAD(+) or NADP(+) as acceptor (EC 1.1.1), AKR4C9 (Q0PGJ6). Source: Characterization of two novel aldo-keto reductases from Arabidopsis: expression patterns, broad substrate specificity, and an open active-site structure suggest a role in toxicant metabolism following stress (PMID 19616008).
  5alpha-Androstane-3beta-ol-17-one + NADPH + H+ => 3beta-Androstanediol + NADP+; rate law Michaelis-Menten; recombinant; pH 7, 25 °C; kcat/Km(5alpha-Androstane-3beta-ol-17-one) 7 M^-1 s^-1, concentration(NADPH) 0.00015 M, Km(5alpha-Androstane-3beta-ol-17-one) 0.000226 ± 0.000176 M, kcat 0.001667 ± 0.001 s^-1